Organism: Homo sapiens

Steps:

1. Inactivation of APC/C via CDC20 sequestration
Inputs: CDC20 + Activated MAD2L1
Outputs: MAD2*CDC20 complex
Compartment: cytosol
In the sequestration model, the Mad2 molecules that dissociate from unattached kinetochores are perceived to bind to Cdc20, a protein that recruits specific substrates to the APC/C. Consequently, Mad2 indirectly inhibits the APC/C by sequestering its activator, Cdc20. This requires interaction between Mad1 and Mad2. Cdc20 and Mad1 bind to the same site on Mad2.
Where:
  MAD2*CDC20 complex = complex of CDC20, Activated MAD2L1
Evidence (PubMed): 9637688
Follows, from another pathway: Release of activated MAD2 from kinetochores

Members (sub-pathways included) (21): ANAPC1, ANAPC10, ANAPC11, ANAPC15, ANAPC16, ANAPC2, ANAPC4, ANAPC5, ANAPC7, BUB1B, BUB3, CDC16, CDC20, CDC23, CDC26, CDC27, MAD2L1, UBE2C, UBE2D1, UBE2E1, UBE2S

Name of the pathway: Inhibition of the proteolytic activity of APC/C required for the onset of anaphase by mitotic spindle checkpoint components
Reactome R-HSA-141405

Part of: Mitotic Spindle Checkpoint; Regulation of APC/C activators between G1/S and early anaphase
Sub-pathways:
- Inactivation of APC/C via direct inhibition of the APC/C complex

The target of the mitotic checkpoint is the Anaphase Promoting Complex/Cyclosome (APC/C) an E3 ubiquitin ligase that targets proteins whose destruction is essential for mitotic exit. Currently, there are two proposed mechanism by which inhibition of the APC/C is achieved. These mechanisms differ depending on the mechanism of signal transduction. The APC/C may be inhibited directly by association with the Mitotic Checkpoint Complex (MCC) or through the sequestration of its activator, Cdc20.
Evidence (PubMed): 14593737